Regulated operon: aldX
Organism: Bacillus subtilis 168
Source: DBTBS 4.1

Genes
Genes Synonyms Direction Genome position Function COG ID
aldX yxbE + 4093980..4095317 COG1012C

Operon evidence: Northern blotting (1.3 kb transcript); downstream gene is on the opposite strand
Reference: Yoshida K, et al. (2000)

Promoters

No Data

Terminator

Terminator sequence Absolute position Position from stop codon Free energy [kcal/mol] Downstream of
CAAAAGGCGCTTCCTTAGAGGAGCGCCTTTTATTGTAACTCC
     >>>>>>>>>>   <<<<<<<<<
4095332..4095353
15..36
-15.5
aldX
